# CPS1
Organism: Homo sapiens

Complexes listed under this subunit:
- CPS1 x2 [PDB; PDB:6w2j, PDB:5dou, PDB:5dot, PDB:6uel]